MNXR184496: corrinoid adenosyltransferase

Reaction: 2 adenosylcob(III)inamide (MNXM1103715) + 2 triphosphate (MNXM332) + Oxidized-Flavoproteins (MNXM729102) = 2 ATP (MNXM3) + Reduced-Flavoproteins (MNXM728243) + 2 Cbi(II) (MNXM746334)
Not balanced or not checked.
EC numbers: 2.5.1.17 (corrinoid adenosyltransferase)

The same reaction in each source database:
- ModelSEED rxn42230: 2 ATP + Reduced-Flavoproteins + 2 Cbi(II) = 3 H+ + 2 Triphosphate + 2 Adenosyl cobinamide + Oxidized-Flavoproteins
